# The Glucose-selective OprB Porin (OprB) Family (TC 1.B.19)

Transporter Classification Database family. Class 1: Channels/Pores; subclass 1.B: β-Barrel Porins. Superfamily: Outer Membrane Pore-forming Protein I (OMPP-I) Superfamily.

The OprB family of outer membrane porins includes proteins from α-, β-, γ- and δ-proteobacteria including species of Pseudomonas, Acinetobacter, Xanthomonas, Ralstonia, Bradyrhizobium, and other organisms including cyanobacteria, flavobacteria, planctomyces and chlamydia. Some of the Pseudomonas homologues have been reconstituted in proteoliposomes and characterized (Adewoye et al., 1998). The Km for glucose of the P. aeruginosa homologue is 4 μM. It exhibits high specificity for glucose, but also transports glycerol, mannitol and fructose (Wylie and Worobec, 1993). They have 40-50% β-structure. The oprB gene is adjacent to the gltK gene encoding an ATPase of a probable glucose ABC transporter. oprB expression is induced by glycerol and glucose limitation, repressed by salicylate, and responsive to temperature and pH (Adewoye and Worobec, 1999). A second member of the family is OprB of Burkholderia pseudomallei (TC #1.B.19.1.2; Chan et al., 2007). This functions in conjunction with BpeAB (TC #2.A.6.2.23) to export several quorum sensing acyl homoserine lactones with acyl chains of 8-14 carbons.